Type: protein
Organism: Homo sapiens

Curated causal relations that act on it:
ERN1 (Serine/threonine-protein kinase/endoribonuclease IRE1) increases the expression of [this protein] by transcriptional regulation (indirect).
  Evidence (PMID 18417469; Homo sapiens): Here we characterize the function in ER quality control of two proteins derived from alternative splicing of the OS-9 gene. OS-9.1 and OS-9.2 are ubiquitously expressed in human tissues and are amplified in tumors. They are transcriptionally induced upon activation of the Ire1/Xbp1 ER-stress pathway.

Regulated entity: OS9
Identifier: Q13438
Protein name: Protein OS-9